Possible Homo sapiens genes, matched automatically to the figure's text: ATM, ATR, RPA2, RPA3, CHEK1, RPA1, RAD9A, CHEK2

Caption: Molecular response to a short telomere in the absence of telomerase in S. cerevisiae. In the absence of telomerase, three distinct, but non-exclusive scenarios can be envisaged. (A) In the G1 phase of the cell cycle, short telomeres incur a risk of being recognized by the DSB sensing factors. Although in budding yeast, this may not be sufficient to trigger a G1 checkpoint (Zierhut and Diffley, ; Symington and Gautier, ), this probably contributes to cell cycle arrest in G1 of senescing cells in mammals. The main risk in budding yeast cells is the NHEJ pathway and the formation of telomere–telomere fusions. This will pose a problem in the next S-phase, since palindromic telomeric fusions may generate a replication stress and subsequent activation of a replication checkpoint. Then, if fusions resist to replication, in the next mitosis, the segregation of dicentric chromosomes may contribute to a delay of the M phase. Their resolution may generate immediate unviability or, if it occurs within telomeric repeats, it recreates short telomeres with uncertain end structures. (B) Telomeres form natural replication pauses and in case of telomere breaks during replication, the preferential mode of repair is telomerase-dependent re-elongation. In the absence of telomerase, it’s not known whether replication is made more difficult at the shortest telomeres by a specific processing of DNA ends. Nevertheless, the activation of the replication checkpoint in senescent cells may reflect a myriad of different structures occurring at telomeres when replicated in the absence of telomerase. (C) Finally, short telomeres may be processed as DSBs, whereby an extended 5′–3′ resection may expose subtelomeric ssDNA resulting in Mec1 activation as in Figure . Note that all of the three scenarios can contribute to the G2/M delay or arrest observed in senescent cells.
Paper: Saccharomyces cerevisiae as a Model to Study Replicative Senescence Triggered by Telomere Shortening. M. Teresa Teixeira. Front Oncol. 2013;3:101. PMC3636481, F5
Pathway figure: Molecular response to a short telomere in the absence of telomerase in S
